Organism: Bos taurus (Bovine)

Member: Leukotriene A-4 hydrolase, gene LTA4H, UniProt Q3SZH7, EC 3.3.2.6, 3.4.11.4
  leukotriene A4 + H2O => leukotriene B4 [RHEA:22324]
  (5S,6S)-epoxy-(18R)-hydroxy-(7E,9E,11Z,14Z,16E)-eicosapentaenoate + H2O => resolvin E1 [RHEA:50272]
  (5S,6S)-epoxy-(18S)-hydroxy-(7E,9E,11Z,14Z,16E)-eicosapentaenoate + H2O => 18S-resolvin E1 [RHEA:51988]
  Release of the N-terminal residue from a tripeptide.
  leukotriene A5 + H2O => leukotriene B5 [RHEA:85599]
  Cofactors: Zn(2+)
  Regulation: Inhibited by bestatin. The epoxide hydrolase activity is restrained by suicide inactivation that involves binding of LTA4 to Tyr-379. 4-(4-benzylphenyl)thiazol-2-amine (ARM1) selectively inhibits the epoxide hydrolase activity.
  Location: Cytoplasm
  Function: Bifunctional zinc metalloenzyme that comprises both epoxide hydrolase (EH) and aminopeptidase activities. Acts as an epoxide hydrolase to catalyze the conversion of LTA4 to the pro-inflammatory mediator leukotriene B4 (LTB4), as well as other lipid epoxides. Also has aminopeptidase activity, with high affinity for N-terminal arginines of various synthetic tripeptides. In addition to its pro-inflammatory EH activity, may also counteract inflammation by its aminopeptidase activity, which inactivates by cleavage another neutrophil attractant, the tripeptide Pro-Gly-Pro (PGP), a bioactive fragment of collagen generated by the action of matrix metalloproteinase-9 (MMP9) and prolylendopeptidase (PREPL). Involved also in the biosynthesis of resolvin E1 and 18S-resolvin E1 from eicosapentaenoic acid, two lipid mediators that show potent anti-inflammatory and pro-resolving actions.
  Evidence for the pathway: by similarity
Member: Cytosolic phospholipase A2, gene PLA2G4A, UniProt A4IFJ5, EC 3.1.1.4, 3.1.1.5
  a 1,2-diacyl-sn-glycero-3-phosphocholine + H2O => a 1-acyl-sn-glycero-3-phosphocholine + a fatty acid + H(+) [RHEA:15801]
  a 1-O-alkyl-2-acyl-sn-glycero-3-phosphocholine + H2O => a 1-O-alkyl-sn-glycero-3-phosphocholine + a fatty acid + H(+) [RHEA:36231]
  a 1-acyl-sn-glycero-3-phosphocholine + H2O => sn-glycerol 3-phosphocholine + a fatty acid + H(+) [RHEA:15177]
  1-hexadecanoyl-2-(5Z,8Z,11Z,14Z-eicosatetraenoyl)-sn-glycero-3-phosphocholine + H2O => 1-hexadecanoyl-sn-glycero-3-phosphocholine + (5Z,8Z,11Z,14Z)-eicosatetraenoate + H(+) [RHEA:40427]
  1,2-di-(5Z,8Z,11Z,14Z-eicosatetraenoyl)-sn-glycero-3-phosphocholine + H2O => 1-(5Z,8Z,11Z,14Z-eicosatetraenoyl)-sn-glycero-3-phosphocholine + (5Z,8Z,11Z,14Z)-eicosatetraenoate + H(+) [RHEA:41075]
  1-octadecanoyl-2-(5Z,8Z,11Z,14Z-eicosatetraenoyl)-sn-glycero-3-phosphocholine + H2O => 1-octadecanoyl-sn-glycero-3-phosphocholine + (5Z,8Z,11Z,14Z)-eicosatetraenoate + H(+) [RHEA:40519]
  1-hexadecanoyl-2-(9Z,12Z-octadecadienoyl)-sn-glycero-3-phosphocholine + H2O => (9Z,12Z)-octadecadienoate + 1-hexadecanoyl-sn-glycero-3-phosphocholine + H(+) [RHEA:40811]
  1-octadecanoyl-2-(9Z,12Z,15Z-octadecatrienoyl)-sn-glycero-3-phosphocholine + H2O => (9Z,12Z,15Z)-octadecatrienoate + 1-octadecanoyl-sn-glycero-3-phosphocholine + H(+) [RHEA:41307]
  1-(5Z,8Z,11Z,14Z-eicosatetraenoyl)-2-hexadecanoyl-sn-glycero-3-phosphocholine + H2O => 1-(5Z,8Z,11Z,14Z-eicosatetraenoyl)-sn-glycero-3-phosphocholine + hexadecanoate + H(+) [RHEA:41071]
  1-O-hexadecyl-2-(5Z,8Z,11Z,14Z)-eicosatetraenoyl-sn-glycero-3-phosphocholine + H2O => 1-O-hexadecyl-sn-glycero-3-phosphocholine + (5Z,8Z,11Z,14Z)-eicosatetraenoate + H(+) [RHEA:41067]
  1,2-di-(9Z-octadecenoyl)-sn-glycero-3-phospho-(1'-sn-glycerol) + H2O => 1-(9Z-octadecenoyl)-sn-glycero-3-phospho-(1'-sn-glycerol) + (9Z)-octadecenoate + H(+) [RHEA:41123]
  1-octadecanoyl-2-(5Z,8Z,11Z,14Z-eicosatetraenoyl)-sn-glycero-3-phosphate + H2O => 1-octadecanoyl-sn-glycero-3-phosphate + (5Z,8Z,11Z,14Z)-eicosatetraenoate + H(+) [RHEA:40451]
  1-hexadecanoyl-sn-glycero-3-phosphocholine + H2O => sn-glycerol 3-phosphocholine + hexadecanoate + H(+) [RHEA:40435]
  2-(prostaglandin E2)-sn-glycero-3-phosphoethanolamine + H2O => sn-glycero-3-phosphoethanolamine + prostaglandin E2 + H(+) [RHEA:53704]
  2-[(15S)-hydroxy-(5Z,8Z,11Z,13E)-eicosatetraenoyl]-sn-glycero-3-phosphocholine + H2O => (15S)-hydroxy-(5Z,8Z,11Z,13E)-eicosatetraenoate + sn-glycerol 3-phosphocholine + H(+) [RHEA:53700]
  2-[(15R)-hydroxy-(5Z,8Z,11Z,13E)-eicosatetraenoyl]-sn-glycero-3-phosphocholine + H2O => (15R)-hydroxy-(5Z,8Z,11Z,13E)-eicosatetraenoate + sn-glycerol 3-phosphocholine + H(+) [RHEA:53696]
  2-(prostaglandin E2)-sn-glycero-3-phosphocholine + H2O => prostaglandin E2 + sn-glycerol 3-phosphocholine + H(+) [RHEA:53692]
  2-[(11R)-hydroxy-(5Z,8Z,12E,14Z)-eicosatetraenoyl]-sn-glycero-3-phosphocholine + H2O => (11R)-hydroxy-(5Z,8Z,12E,14Z)-eicosatetraenoate + sn-glycerol 3-phosphocholine + H(+) [RHEA:53688]
  1-(5Z,8Z,11Z,14Z-eicosatetraenoyl)-2-O-hexadecyl-sn-glycero-3-phosphocholine + H2O => 2-O-hexadecyl-sn-glycero-3-phosphocholine + (5Z,8Z,11Z,14Z)-eicosatetraenoate + H(+) [RHEA:41271]
  1-octadecanoyl-2-(5Z,8Z,11Z,14Z-eicosatetraenoyl)-sn-glycero-3-phosphocholine + glycerol => 1-(5Z,8Z,11Z,14Z-eicosatetraenoyl)-glycerol + 1-octadecanoyl-sn-glycero-3-phosphocholine [RHEA:41099]
  1-octadecanoyl-2-(9Z,12Z,15Z-octadecatrienoyl)-sn-glycero-3-phosphocholine + glycerol => 1-(9Z,12Z,15Z-octadecatrienoyl)-glycerol + 1-octadecanoyl-sn-glycero-3-phosphocholine [RHEA:41087]
  Regulation: Activated by cytosolic calcium, which is necessary for binding to membrane lipids. Activated by phosphorylation in response to mitogenic stimuli.
  Location: Cytoplasm. Golgi apparatus membrane. Nucleus envelope
  Evidence for the pathway: by similarity

Pathway: leukotriene B4 biosynthesis (lipid metabolism) in Bos taurus (Bovine).
